RHEA:27994: xanthosine + H2O = D-ribose + xanthine

Left side:
- xanthosine: CHEBI:18107; formula C10H12N4O6, charge 0; SMILES O=c1[nH]c(=O)c2ncn([C@@H]3O[C@H](CO)[C@@H](O)[C@H]3O)c2[nH]1
- H2O [water]: CHEBI:15377; formula H2O, charge 0; SMILES O
Right side:
- D-ribose [D-ribofuranose]: CHEBI:47013; formula C5H10O5, charge 0; SMILES OC[C@H]1OC(O)[C@H](O)[C@@H]1O
- xanthine [9H-xanthine]: CHEBI:17712; formula C5H4N4O2, charge 0; SMILES O=c1[nH]c(=O)c2nc[nH]c2[nH]1
Reaction SMILES (left to right): O=C1NC(=O)C2=C(N1)N([C@@H]1O[C@H](CO)[C@@H](O)[C@H]1O)C=N2.[H]O[H]>>OC[C@H]1OC(O)[C@H](O)[C@@H]1O.O=C1NC(=O)C2=C(NC=N2)N1
Status: approved, chemically balanced.
Gene Ontology function: GO:0072585 xanthosine nucleotidase activity
Cross-references: EcoCyc RXN0-363; MetaCyc RXN0-363; KEGG R02143
Specific form of: a purine D-ribonucleoside + H2O = a purine nucleobase + D-ribose (RHEA:23344)

Enzymes curated in Swiss-Prot (3 proteins, 2 organisms):
- Arabidopsis thaliana (Mouse-ear cress): URH2, Probable uridine nucleosidase 2 (Q8LAC4; experimental; PMID:30787180); URH1, Uridine nucleosidase 1 (Q9SJM7; experimental; PMID:21235647, PMID:30787180)
- Caenorhabditis elegans: Y43F8C.13, Nucleoside hydrolase (Q9XWN7; experimental; PMID:12777783)

Literature: PMID:11854281
